ATP10B (Homo sapiens): relations recorded in Comparative Toxicogenomics Database
Pathway Commons computed the links between genes from records about chemicals. Many just mean that two genes share a chemical or a treatment in the cited papers.

ATP10B has its expression controlled by NOG [PMID 27188386].
ATP10B is affected by Arsenic [PMID 32525701]; CGP 52608 [PMID 28238834]; S-(1,2-dichlorovinyl)-L-cysteine [PMID 35811015]; Tungsten carbide [PMID 20105288]; amphotericin B [PMID 28534445]; avobenzone [PMID 31016361]; benzo[a]pyrene [PMID 27901495]; benzo[e]pyrene [PMID 30157460]; bisphenol A [PMID 31601247, 33376534]; cobalt atom [PMID 20105288]; dorsomorphin [PMID 27188386]; fulvestrant [PMID 31601247]; lead(0) [PMID 28903495]; lipopolysaccharide [PMID 35811015]; methapyrilene [PMID 30157460]; permethrin [PMID 37047231]; sodium arsenite [PMID 29361514, 34032870]; temozolomide [PMID 31758290]; testosterone [PMID 33359661]; trichostatin A [PMID 24935251]; valproic acid [PMID 24383497, 26272509, 27188386]; zoledronic acid [PMID 24714768].
ATP10B is in a complex with RORA.